# Type-1 angiotensin II receptor (gene AGTR1, UniProt P25104, BMDBP02251)

Organism: Bos taurus
Type: enzyme
General function: Involved in angiotensin type II receptor activity
Specific function: Receptor for angiotensin II. Mediates its action by association with G proteins that activate a phosphatidylinositol-calcium second messenger system.

## Associated metabolites
Calcium; Angiotensin II

## Pathways
Angiotensin Metabolism (SMP0119379); Muscle/Heart Contraction (SMP0119378)